Pathway figure: Exercise-induced myokines in counteracting cisplatin-induced muscle atrophy
Paper: Cisplatin-Induced Skeletal Muscle Atrophy: Biomolecular Mechanisms and the Protective Role of Exercise-Induced Myokines. Miaomiao Xu, et al. Biomolecules. 2025 Nov;15(11). PMC12650690, F4

Caption: Role of exercise-induced myokines in counteracting cisplatin-induced muscle atrophy. The schematic illustrates how exercise promotes the release of multiple myokines from skeletal muscle, including Irisin, IL-15, BDNF, FGF21, Apelin, Decorin, CTRP15 (Myonectin), and Musclin. These myokines exert distinct biological effects by regulating mitochondrial biogenesis, protein turnover, metabolic flexibility, angiogenesis, and regenerative processes. Downstream, they converge on six protective mechanisms: inflammation and oxidative stress, protein synthesis, protein degradation, regeneration, angiogenesis, and metabolic flexibility, ultimately leading to reduced cisplatin-induced muscle atrophy and preserved muscle mass and function. ↑ indicate stimulation or increase; ↓ indicate reduction or suppression; ⊣ represent inhibition of signaling pathways. IL-15, interleukin-15; BDNF, brain-derived neurotrophic factor; FGF21, fibroblast growth factor 21; CTRP15, C1q/TNF-related protein 15 (Myonectin); AMPK, AMP-activated protein kinase; PGC-1α, peroxisome proliferator-activated receptor gamma coactivator-1α; TGF-β, transforming growth factor-beta
